Olfr1250 (MGI:MGI:3031084)
Organism: Mus musculus
Type: Gene Ontology causal activity model

Annotated activities:
- Or4a77 acts causally upstream of or within sensory perception of smell [sequence alignment: PMID 14611657]
- Or4a77 acts causally upstream of or within G protein-coupled receptor signaling pathway [sequence alignment: PMID 14611657]
- Or4a77 has olfactory receptor activity [sequence alignment: PMID 14611657]
Other statements:
- Or4a77 (located in membrane) [sequence alignment: PMID 14611657]